# KIF1C
Organism: Homo sapiens
Identifier: O43896
Protein name: Kinesin-like protein KIF1C

Regulation collected from pathway and interaction resources:
1. CSNK2A1 (Casein kinase II subunit alpha) acts on KIF1C [HPRD, HPRD-phos, PhosphoPoint, PhosphoSite, SIGNOR, iPTMnet, phosphoELM; PMID 10559254, 18669648, 20068231, 17081983]
2. CSNK2A2 (Casein kinase II subunit alpha') acts on KIF1C [HPRD, HPRD-phos, PhosphoPoint, PhosphoSite, SIGNOR, iPTMnet, phosphoELM; PMID 10559254, 18669648, 20068231, 17081983]
3. BICDL1 (BICD family-like cargo adapter 1) activates KIF1C [SIGNOR; PMID 20360680]
4. Phosphorylation at Ser1092 by CSNK2A2 [HPRD, KEA, PhosphoSite, SIGNOR, phosphoELM; PMID 10559254, 18669648, 20068231, 17081983]; CSNK2A1 [HPRD, KEA, PhosphoSite, SIGNOR, phosphoELM; PMID 10559254, 18669648, 20068231, 17081983]
5. Binding partners, no direction known: KIF1C [HINT, HPRD; PMID 10559254, 31217419]; PTPN21 [HINT, HPRD, Lit-BM-17; PMID 31217419, 9685376]; YWHAB [HINT, HPRD, SPIKE; PMID 24255178, 33961781, 35271311, 10559254, 16189514]; YWHAE [HINT, HPRD, IntAct, Lit-BM-17, SPIKE; PMID 30217970, 35271311, 36931259, 10559254, 21988832, 17979178, 19608861, 16189514]; YWHAG [HINT, HPRD, IntAct, SPIKE; PMID 10559254, 33961781, 35271311, 36931259, 16189514]; YWHAQ [HINT, IntAct; PMID 33961781, 36931259, 21988832]; YWHAZ [HINT, HPRD, IntAct; PMID 35271311, 36931259, 10559254, 21988832]

Intercellular roles and location: intracellular